Reaction class: C1b-C8x:*-*:C5a+C5a-C8y+C8y; C1b-C8y:*-C8y:C5a+C5a-C5a+C8y; C1b-C8y:*-C8y:C5a+C5a-C5x+C8y; C5a-C6a:S2a+*-*+O6a:C1b+O5a-C1b+O6a; C5a-C8y:*-*:C1b+C1b+O5a-C8y+C8y+O1a; C5a-C8y:O5a+*-*+C8y:C1b+C1b-C1b+C8x; C5a-C8y:O5a+*-*+C8y:C1b+C1b-C1x+C8x
KEGG reaction class RC02512 (atom-type changes at the reaction centre, the different atoms and the matched atoms)

Substrate-product pairs:
  12-Deoxyaklanonic acid / 7,9,12-Decaketide intermediate 6
  7,9,12-Decaketide intermediate 3 / Deoxynogalonate

Reactions:
  7,9,12-Decaketide intermediate 3 <=> Deoxynogalonate (R09325)
  7,9,12-Decaketide intermediate 6 <=> 12-Deoxyaklanonic acid (R09326)

Pathways:
  Biosynthesis of type II polyketide products (rn01057)
  Metabolic pathways (rn01100)
  Biosynthesis of secondary metabolites (rn01110)

Orthologs:
  cyclase (K14250)
